Towards an understanding of the adjuvant action of aluminium
Towards an understanding of the adjuvant action of aluminium. Philippa Marrack, et al. Nat Rev Immunol. ;9(4):287-293. PMC3147301, F3

NLR family, pyrin domain containing 3 (NLRP3; also known as NALP3) is a member of the nucleotide-binding domain and leucine-rich repeat containing gene (NLR) family and is an intracellular protein that can sense various pathogens, such as Listeria monocytogenes and Staphylococcus aureus, pathogen products, such as lipopolysaccharide (LPS) and muramyl dipeptide (MDP), and crystals, such as monosodium urate (MSU) and calcium pyrophosphate dihydrate (CPPD). When activated, NLRP3 associates with the adapter protein apoptosis-associated speck-like protein containing a CARD (ASC), which interacts with inactive pro-caspase-1. This facilitates the autocatalysis of pro-caspase-1 and results in the generation of active caspase-1. In vitro, expression of pro-interleukin-1β (pro-IL-1β) and activation of caspase-1 depend on Toll-like receptor (TLR) signalling, usually delivered by lipopolysaccharide (LPS). Caspase-1 cleaves pro-IL-1β, pro-IL-18 and pro-IL-33 to generate the active cytokines, which are then secreted through a non-canonical secretion pathway that is poorly understood. For a simplified version of what is known about the action of the NLRP3 inflammasome, see .

Possible Homo sapiens genes, matched automatically to the figure's text: IL33, TH, MYD88, NLRP3
